MNXR169114: reaction in the MetaNetX namespace

Reaction: GDP + N-acetyl-alpha-neuraminosyl-(2->3)-beta-D-galactosyl-(1->3)-alpha-L-fucosyl-(1->4)-[N-acetyl-alpha-neuraminosyl-(2->6)-N-acetyl-beta-D-glucosaminyl-(1->3)]-beta-D-galactosyl-(1->4)-beta-D-glucosyl-(1<->1')-N-acyl-sphing-4-enine = GDP-beta-L-fucose + N-acetyl-alpha-neuraminosyl-(2->3)-beta-D-galactosyl-(1->3)-[N-acetyl-alpha-neuraminosyl-(2->6)]-N-acetyl-beta-D-glucosaminyl-(1->3)-beta-D-galactosyl-(1->4)-beta-D-glucosyl-(1<->1')-N-acyl-sphing-4-enine
Not balanced or not checked.

The same reaction in each source database:
- Rhea 47892: N-acetyl-alpha-neuraminosyl-(2->3)-beta-D-galactosyl-(1->3)-[N-acetyl-alpha-neuraminosyl-(2->6)]-N-acetyl-beta-D-glucosaminyl-(1->3)-beta-D-galactosyl-(1->4)-beta-D-glucosyl-(1<->1')-N-acyl-sphing-4-enine + GDP-beta-L-fucose = N-acetyl-alpha-neuraminosyl-(2->3)-beta-D-galactosyl-(1->3)-alpha-L-fucosyl-(1->4)-[N-acetyl-alpha-neuraminosyl-(2->6)-N-acetyl-beta-D-glucosaminyl-(1->3)]-beta-D-galactosyl-(1->4)-beta-D-glucosyl-(1<->1')-N-acyl-sphing-4-enine + GDP + H(+)
